GMP biosynthesis in Cryptococcus neoformans (strain H99 / ATCC 208821 / CBS 10515 / FGSC 9487) (Cryptococcus neoformans var. grubii serotype A)

Class: Purine metabolism

Sub-pathway: GMP from XMP (L-Gln route)
Step 1 of 1: GMP synthase [glutamine-hydrolyzing], gene GUA1, UniProt J9VUY6, EC 6.3.5.2
  XMP + L-glutamine + ATP + H2O = GMP + L-glutamate + AMP + diphosphate + 2 H(+) [RHEA:11680] PMID:28062578
  Cofactors: Mg(2+)
  Regulation: The enzyme is inhibited by ECC1385; although this compound fails to inhibit growth of the organism.
  Location: Cytoplasm, cytosol
  Function: Catalyzes the conversion of xanthine monophosphate (XMP) to GMP in the presence of glutamine and ATP through an adenyl-XMP intermediate.
  Evidence for the pathway: experimental (PMID:28062578)
